Ortholog: lariat debranching enzyme
KEGG ortholog K18328
Symbol: DBR1
EC: 3.1.-.-

## Diseases
  Infection-induced acute encephalopathy (H02536)
  Xerosis and growth failure with immune and pulmonary dysfunction syndrome (H03002)

## Functional classification
  KEGG Orthology (KO) > Brite Hierarchies > Protein families: genetic information processing > Spliceosome
  KEGG Orthology (KO) > Brite Hierarchies > Protein families: genetic information processing > Ribosome biogenesis
  Spliceosome > Other splicing related proteins > Spliceosome associated proteins (SAPs) > Other SAPs
  Ribosome biogenesis > Eukaryotic type > 90S particles > RNases

## Genes in model organisms
  Homo sapiens (human): DBR1
  Mus musculus (house mouse): Dbr1
  Drosophila melanogaster (fruit fly): ldbr
  Caenorhabditis elegans (nematode): dbr-1
  Saccharomyces cerevisiae (budding yeast): DBR1
  Arabidopsis thaliana (thale cress): DBR1
  Rattus norvegicus (rat): Dbr1
  Danio rerio (zebrafish): dbr1
  Schizosaccharomyces pombe (fission yeast): dbr1
  Oryza sativa japonica (Japanese rice): DBR1

## Cross-references
  GO: 0008419

## References
  Cheng Z and Menees TM. RNA branching and debranching in the yeast retrovirus-like element Ty1. Science 303:240-3 (2004) doi:10.1126/science.1087023
  Faber AW et al. The RNA catabolic enzymes Rex4p, Rnt1p, and Dbr1p show genetic interaction with trans-acting factors involved in processing of ITS1 in Saccharomyces cerevisiae pre-rRNA. RNA 10:1946-56 (2004) doi:10.1261/rna.7155904
